L-Asp(4-L-Arg)
KEGG compound C19843

[Properties]
- Formula: C10H19N5O5
- Exact mass: 289.1386
- Mol weight: 289.29

[Reactions]
- [L-Asp(4-L-Arg)]n+1(n) + H2O <=> [L-Asp(4-L-Arg)]n(n-1) + L-Asp(4-L-Arg) (R09722, EC 3.4.15.6)

[Cross-references]
- PubChem: 135626310
- PDB-CCD: 7ID[PDBj]
